MNXR112542: R09102

Reaction: Bis(4-hydroxyphenyl)methanol (MNXM10825) = bisphenol F (MNXM16361)
Not balanced or not checked.
EC numbers: 1.14.-.-

The same reaction in each source database:
- KEGG R09102: Bis(4-hydroxyphenyl)methane <=> Bis(4-hydroxyphenyl)methanol
- ModelSEED rxn15967 (R09102): Bis(4-hydroxyphenyl)methane = Bis(4-hydroxyphenyl)methanol
